Compound: Dofetilide
KEGG compound C07751

Properties:
  Formula: C19H27N3O5S2
  Exact mass: 441.1392
  Mol weight: 441.57

Comment:
  Same as: D00647

Cross-references:
  CAS: 115256-11-6
  PubChem: 9953
  ChEBI: 4681
  J-GLOBAL: J291.759I
